iCstr1197FB23 (BioModels MODEL2304270003): Biosynthesis of nucleotide sugars
Organism: Corynebacterium striatum
12 reactions and 13 genes.

- ATP + D-Galactose ⇌ ADP + Alpha-D-Galactose 1-phosphate + H+ in the default. Galactokinase (EC 2.7.1.6), encoded by I6J27_13125.
- Alpha-D-Galactose 1-phosphate + UDPglucose ⇌ D-Glucose 1-phosphate + UDPgalactose in the default. UDPglucose--hexose-1-phosphate uridylyltransferase (EC 2.7.7.12), encoded by I6J27_13130.
- D-Glucose 1-phosphate + H+ + UTP → Diphosphate + UDPglucose in the default. UTP-glucose-1-phosphate uridylyltransferase (irreversible) (EC 2.7.7.64, 2.7.7.9), encoded by I6J27_11830.
- UDPglucose ⇌ UDPgalactose in the default. UDPglucose 4-epimerase (EC 5.1.3.2), encoded by I6J27_08360.
- ATP + D-Glucose 1-phosphate + H+ → ADPglucose + Diphosphate in the default. Glucose-1-phosphate adenylyltransferase (EC 2.7.7.27), encoded by I6J27_11035.
- Myo-Inositol + O2 ⇌ D-Glucuronate + H2O + H+ in the default. Myo-Inositol:oxygen oxidoreductase (EC 1.13.99.1), no gene assigned.
- GTP + H+ + D-Mannose 1-phosphate → GDP-D-mannose + Diphosphate in the default. Mannose 1 phosphate guanylyltransferase (EC 2.7.7.13), encoded by I6J27_12705.
- D-Glucosamine 1-phosphate ⇌ D-Glucosamine 6-phosphate in the default. Phosphoglucosamine mutase (EC 5.4.2.10), encoded by I6J27_00040.
- D-Mannose 1-phosphate ⇌ D-Mannose 6-phosphate in the default. Phosphomannomutase (EC 5.4.2.8), encoded by I6J27_12680 or I6J27_06865.
- D-Mannose 6-phosphate ⇌ D-Fructose 6-phosphate in the default. Mannose-6-phosphate isomerase (EC 5.3.1.8), encoded by I6J27_12640.
- Phosphoenolpyruvate + UDP-N-acetyl-D-glucosamine → Phosphate + UDP-N-acetyl-3-O-(1-carboxyvinyl)-D-glucosamine in the default. UDP-N-acetylglucosamine 1-carboxyvinyltransferase (EC 2.5.1.7), encoded by I6J27_05410.
- H+ + NADPH + UDP-N-acetyl-3-O-(1-carboxyvinyl)-D-glucosamine → NADP+ + UDP-N-acetylmuramate in the default. UDP-N-acetylenolpyruvoylglucosamine reductase (EC 1.3.1.98), encoded by I6J27_10950 or I6J27_01190.

Genes: I6J27_13125, I6J27_11830, I6J27_11035, I6J27_12705, I6J27_12640, I6J27_00040, I6J27_12680, I6J27_06865, I6J27_05410, I6J27_10950, I6J27_01190, I6J27_08360, I6J27_13130